Compound: Halide
KEGG compound C00462
Also called: Hydrogen halide; HX; Halo acid

## Properties
  Formula: HX

## Reactions
  Haloacetate + H2O <=> Glycolate + Halide (R02336, EC 3.8.1.3)
  1-Haloalkane + H2O <=> Primary alcohol + Halide (R02337, EC 3.8.1.5)
  RX + Glutathione <=> Halide + R-S-Glutathione (R03522, EC 2.5.1.18)
  (S)-2-Haloacid + H2O <=> (R)-2-Hydroxyacid + Halide (R03830, EC 3.8.1.10, 3.8.1.2)
  (R)-2-Haloacid + H2O <=> (S)-2-Hydroxyacid + Halide (R07308, EC 3.8.1.10, 3.8.1.9)
  (S)-2-Haloacid + H2O <=> (S)-2-Hydroxyacid + Halide (R07309, EC 3.8.1.11)
  (R)-2-Haloacid + H2O <=> (R)-2-Hydroxyacid + Halide (R07310, EC 3.8.1.11)

## Comment
  Generic compound in reaction hierarchy
  X = F
  X = Cl
  X = Br
  X = I 

## Cross-references
  PubChem: 3746
  ChEBI: 16042
